Predicted pathway of sulfate reduction in D
Comparative Proteomic Analysis of Desulfotomaculum reducens MI-1: Insights into the Metabolic Versatility of a Gram-Positive Sulfate- and Metal-Reducing Bacterium. Anne E. Otwell, et al. Front Microbiol. 2016;7:191. PMC4759654, F4

Predicted pathway of sulfate reduction in D. reducens based on proteomic findings. The core sulfate reduction machinery (Sat, APS reductase, sulfite reductase) does not display significant differential abundance. Instead, certain clusters of proteins encoded within hdr-containing loci are increased in abundance during sulfate reduction and are predicted to be involved in the process. Abundance comparisons are shown for sulfate and Fe(III)-citrate reduction conditions. All protein abundance comparisons are displayed in Tables , .
